Relations of Homo sapiens MAP3K12 in Comparative Toxicogenomics Database, through Pathway Commons
This database curates links between chemicals and genes. Its gene-to-gene pairs are inferred by rule, often only because both genes are linked to the same chemical, so the cited papers may not show a direct effect.

MAP3K12 has its expression controlled by INS [PMID 28628672]; NOG [PMID 27188386].
MAP3K12 is affected by 17beta-estradiol [PMID 31614463]; 3-isobutyl-1-methyl-7H-xanthine [PMID 28628672]; Zinc deficiency [PMID 19071009]; aflatoxin B1 [PMID 21641981]; amosite asbestos [PMID 29626692]; atrazine [PMID 18585445]; benzo[a]pyrene [PMID 19152381, 27901495]; bisphenol A [PMID 25143472, 29275510]; bisphenol F [PMID 28628672]; cisplatin [PMID 27392435]; crocidolite asbestos [PMID 29626692]; dexamethasone [PMID 28628672]; dorsomorphin [PMID 27188386]; doxorubicin [PMID 29803840]; ethyl methanesulfonate [PMID 23649840]; formaldehyde [PMID 23649840]; indometacin [PMID 28628672]; methyl methanesulfonate [PMID 23649840]; paracetamol [PMID 22230336]; quercetin [PMID 15309432]; sulforaphane [PMID 31838189]; sunitinib [PMID 31533062]; temozolomide [PMID 31758290]; urethane [PMID 28818685]; valproic acid [PMID 26272509, 27188386].
MAP3K12 is affected by vorinostat [PMID 27188386].